Organism: Mus musculus
Source: Phospho.ELM

Substrates and sites (1):
- Pld2 (phospholipase D2): Y11 MTVTQKNLFPYGDYLNSSQLH; Y14 TQKNLFPYGDYLNSSQLHMEP; Y165 SARHTASKQKYLENYLNRLLT; Y470 LAFGRWDDVQYRLTDLGDPSE; PMID 15282299

Kinase or kinase group: Fgr (FGR proto-oncogene, Src family tyrosine kinase)
